Protein GCY (GCY1, YOR120W, UniProt P14065)

Organism: Saccharomyces cerevisiae S288C
EC: 1.1.1.156
Location: Cytoplasm
General function: Involved in oxidoreductase activity
Specific function: Unknown function which seems to be not essential

Reactions:
Dihydroxyacetone + NADPH + hydron => NADP + Glycerol
NADP + Glycerol => Dihydroxyacetone + NADPH + hydron

Pathways:
Glycerol metabolism (PW002407)

Metabolites:
Dihydroxyacetone; Glycerol; NADPH; NADP; hydron

Gene Ontology:
Function: catalytic activity; oxidoreductase activity
Process: metabolic process; oxidation reduction

References:
PMID 2901985, PMID 9395503, PMID 8904341, PMID 9200815, PMID 9169874, PMID 18407956